Akt1s1 (AKT1 substrate 1)
Rattus norvegicus, PhosphoSitePlus regulatory sites

Protein type: Apoptosis
UniProt: D3ZH75

Modified sites with a known effect (1):
- T247 phosphorylation: LPRPRLNtSDFQKLK | domain PRAS | function: molecular association, regulation | protein binding: TORC1 (disrupted) | PMID 20484410
